MNXR183880: 24,25-dihydrolanosterol 14-demethylase

Reaction: formate (MNXM39) + 3 Flavin (MNXM729101) + 4,4-dimethyl-8,14-cholestadien-3beta-ol (MNXM731211) + 4 H2O (WATER) = 24,25-dihydrolanosterol (MNXM4307) + 3 Reduced flavin (MNXM728242) + 3 O2 (MNXM735438)
Not balanced or not checked.
EC numbers: 1.14.14.154 (sterol 14alpha-demethylase)

The same reaction in each source database:
- ModelSEED rxn41143 (24,25-dihydrolanosterol 14-demethylase): 3 O2 + 24,25-Dihydrolanosterol + 3 Reduced flavin = 4 H2O + Formate + 4 H+ + 3 Flavin + 4,4-dimethyl-5-alpha-cholesta-8,14-dien-3-beta-ol
